TRNA-queuosine biosynthesis in Halalkalibacterium halodurans (strain ATCC BAA-125 / DSM 18197 / FERM 7344 / JCM 9153 / C-125) (Bacillus halodurans)

Class: tRNA modification

Member: S-adenosylmethionine:tRNA ribosyltransferase-isomerase, gene queA (BH1227), UniProt Q9KDI6, EC 2.4.99.17
  7-aminomethyl-7-carbaguanosine(34) in tRNA + S-adenosyl-L-methionine = epoxyqueuosine(34) in tRNA + adenine + L-methionine + 2 H(+) [RHEA:32155]
  Location: Cytoplasm
  Function: Transfers and isomerizes the ribose moiety from AdoMet to the 7-aminomethyl group of 7-deazaguanine (preQ1-tRNA) to give epoxyqueuosine (oQ-tRNA).
  Evidence for the pathway: by sequence model
Member: NADPH-dependent 7-cyano-7-deazaguanine reductase, gene queF (BH2241), UniProt Q9KAP6, EC 1.7.1.13
  7-aminomethyl-7-carbaguanine + 2 NADP(+) = 7-cyano-7-carbaguanine + 2 NADPH + 3 H(+) [RHEA:13409]
  Location: Cytoplasm
  Function: Catalyzes the NADPH-dependent reduction of 7-cyano-7-deazaguanine (preQ0) to 7-aminomethyl-7-deazaguanine (preQ1).
  Evidence for the pathway: by sequence model
Member: Queuine tRNA-ribosyltransferase, gene tgt (BH1228), UniProt Q9KDI5, EC 2.4.2.29
  7-aminomethyl-7-carbaguanine + guanosine(34) in tRNA = 7-aminomethyl-7-carbaguanosine(34) in tRNA + guanine [RHEA:24104]
  Cofactors: Zn(2+)
  Evidence for the pathway: by sequence model
